Curated chemical-gene interactions, Comparative Toxicogenomics Database
Organism: organism not stated

The compound results in decreased carboxylation of protein:
- GAS6, MGP (PMID 18495950)

The compound results in decreased activity of protein:
- VKORC1 (PMID 23710884)

Interactions in context:
- ABCB1 protein affects the metabolism of the compound (PMID 21797966)
- the compound inhibits the reaction [lipopolysaccharide, E. coli O26-B6 results in increased expression of CXCL8 mRNA] (PMID 24603311)
- CYP2C9 protein affects the hydroxylation of the compound (PMID 15044613)
- CYP2C9 protein affects the metabolism of the compound (PMID 18763667)
- the compound promotes the reaction [Tetradecanoylphorbol Acetate results in increased expression of IFNG mRNA] (PMID 24603311)
- the compound inhibits the reaction [lipopolysaccharide, E. coli O26-B6 results in increased expression of IL1B mRNA] (PMID 24603311)
- the compound promotes the reaction [Tetradecanoylphorbol Acetate results in increased expression of IL2 mRNA] (PMID 24603311)
- VKORC1 gene polymorphism affects the susceptibility to the compound (PMID 26469104)

Compound: Warfarin (MeSH D014859)
